N-ACETYL-BETA-D-GLUCOSAMINYL-13-ETCETERA (cpd27555) in ModelSEED biochemistry

formula C22H37N2O16R, charge 0; SMILES *O[C@@H]1O[C@H](CO)[C@@H](O[C@@H]2O[C@H](CO)[C@H](O)[C@H](O[C@@H]3O[C@H](CO)[C@@H](O)[C@H](O)[C@H]3NC(C)=O)[C@H]2O)[C@H](O)[C@H]1NC(C)=O

Synonyms: a beta-D-GlcNAc-(1->3)-beta-D-Gal-(1->4)-beta-D-GlcNAc-R; an N-acetyl-beta-D-glucosaminyl-(1,3)-beta-D-galactosyl-(1,4)-N-acetyl-beta-D-glucosaminyl-R; an N-acetyl-beta-D-glucosaminyl-(1->3)-beta-D-galactosyl-(1->4)-N-acetyl-D-glucosaminyl-[glycoprotein]

MetaCyc N-ACETYL-BETA-D-GLUCOSAMINYL-13-ETCETERA

Formed in:
- UDP-N-acetylglucosamine + B-D-Gal-14-B-D-NAcGln-Glglycopeptides <=> UDP + H+ + N-ACETYL-BETA-D-GLUCOSAMINYL-13-ETCETERA (rxn17529, EC 2.4.1.149)
- UDP-N-acetylglucosamine + beta-D-Galactosyl-1,4-N-acetyl-D-glucosaminyl-glycoprotein <=> UDP + H+ + N-ACETYL-BETA-D-GLUCOSAMINYL-13-ETCETERA (rxn47288)
Consumed in:
- N-ACETYL-BETA-D-GLUCOSAMINYL-13-ETCETERA + UDP-D-galactopyranose <=> UDP + H+ + i-Antigens (rxn47938)
- UDP-N-acetylglucosamine + N-ACETYL-BETA-D-GLUCOSAMINYL-13-ETCETERA <=> UDP + H+ + a beta-D-GlcNAc-(1->3)-[beta-D-GlcNAc-(1->6)]-beta-D-Gal-(1->4)-beta-D-GlcNAc-R (rxn60014)